Reaction: L-asparagine (MNXM1107821) [side 1] + L-proline (MNXM114) [side 2] = L-asparagine (MNXM1107821) [side 2] + L-proline (MNXM114) [side 1]
Mass and charge balanced. Transport between compartments.
Compounds:
- L-asparagine (MNXM1107821; chebi:58048), C4H8N2O3, charge 0, SMILES NC(=O)C[C@H]([NH3+])C(=O)[O-]
- L-proline (MNXM114; chebi:60039), C5H9NO2, charge 0, SMILES O=C([O-])[C@@H]1CCC[NH2+]1

The same reaction in each source database:
- BiGG: L-Proline [cytosol] + L-Asparagine [extracellular] = L-Asparagine [cytosol] + L-Proline [extracellular]
- VMH: L-asparagine [cytosol] + L-proline [extracellular] => L-asparagine [extracellular] + L-proline [cytosol]

Names: Amino Acid-Polyamine-Organocation (APC)
EC numbers: 2.A.3.8.1
Source identifiers: BiGG r1648, VMH r1648
MetaNetX MNXR105592
